SynGO synapse annotation of Doc2b
Organism: Mus musculus
Type: Gene Ontology causal activity model
Rationale: null mutant neurons for doc2a/b have 50-80% lower spontaneous release, which can be rescued by acute expression of doc2b. Experimental description: M&M: Doc2 DK mice 2/9/2017 Pim - Overexpressed Doc2b protein was of rat species: "For overexpression of full length rat Doc2b neurons were infected 8-15 h prior to analysis with Semliki particles encoding full length rat Doc2b an....." - I saw no reason to prefer rat (overexpressed protein) over mouse species (DKO animal). Mouse was selected.

Annotated activities:
1. activity of Doc2b [cell-based assay, cell-free assay, enzymatic activity assay, knockout, over expression analysis, patch-clamp recording: PMID 20150444]
   part of: calcium-dependent activation of synaptic vesicle fusion (occurs in cerebellum) [PMID 20150444]

2. activity of Doc2b [cell-based assay, cell-free assay, enzymatic activity assay, knockout, over expression analysis, patch-clamp recording: PMID 20150444]
   part of: calcium-dependent activation of synaptic vesicle fusion (occurs in hippocampal formation) [PMID 20150444]

Gene products: Doc2b